S-adenosyl-L-methionine biosynthesis in Methanopyrus kandleri (strain AV19 / DSM 6324 / JCM 9639 / NBRC 100938)

Class: Amino-acid biosynthesis

Member: S-inosyl-L-homocysteine hydrolase, gene MK0368, UniProt P58855, EC 3.13.1.9
  S-inosyl-L-homocysteine + H2O => L-homocysteine + inosine [RHEA:59828]
  Cofactors: NAD(+)
  Location: Cytoplasm
  Function: Catalyzes the hydrolysis of S-inosyl-L-homocysteine (SIH) to L-homocysteine (Hcy) and inosine. Likely functions in a S-adenosyl-L-methionine (SAM) recycling pathway from S-adenosyl-L-homocysteine (SAH) produced from SAM-dependent methylation reactions. Can also catalyze the reverse reaction in vitro, i.e. the synthesis of SIH from Hcy and inosine.
  Evidence for the pathway: by sequence model
Member: 5'-deoxyadenosine deaminase, gene dadD (MK0366), UniProt Q8TYD4, EC 3.5.4.41, 3.5.4.31, 3.5.4.4, 3.5.4.28
  5'-deoxyadenosine + H2O + H(+) => 5'-deoxyinosine + NH4(+) [RHEA:42892]
  S-adenosyl-L-homocysteine + H2O + H(+) => S-inosyl-L-homocysteine + NH4(+) [RHEA:20716]
  S-methyl-5'-thioadenosine + H2O + H(+) => S-methyl-5'-thioinosine + NH4(+) [RHEA:25025]
  adenosine + H2O + H(+) => inosine + NH4(+) [RHEA:24408]
  Cofactors: Zn(2+)
  Evidence for the pathway: by sequence model

Sub-pathway: S-adenosyl-L-methionine from L-methionine
Step 1 of 1: S-adenosylmethionine synthase, gene mat (MK1508), UniProt Q8TV85, EC 2.5.1.6
  L-methionine + ATP + H2O = S-adenosyl-L-methionine + phosphate + diphosphate [RHEA:21080]
  Cofactors: Mg(2+)
  Evidence for the pathway: by sequence model
